sterol 14alpha-demethylase
KEGG ortholog K05917
Symbol: CYP51
EC: 1.14.14.154, 1.14.15.36

## Reactions catalysed
  Lanosterol + 3 [Reduced NADPH---hemoprotein reductase] + 3 Oxygen <=> 4,4-Dimethyl-5alpha-cholesta-8,14,24-trien-3beta-ol + Formate + 3 [Oxidized NADPH---hemoprotein reductase] + 4 H2O (R05640)
  Obtusifoliol + 3 [Reduced NADPH---hemoprotein reductase] + 3 Oxygen <=> 4alpha-Methyl-5alpha-ergosta-8,14,24(28)-trien-3beta-ol + Formate + 3 [Oxidized NADPH---hemoprotein reductase] + 4 H2O (R05731)
  Lanosterol + 6 Reduced ferredoxin + 6 H+ + 3 Oxygen <=> 4,4-Dimethyl-5alpha-cholesta-8,14,24-trien-3beta-ol + Formate + 6 Oxidized ferredoxin + 4 H2O (R12323)

## Pathways
  Steroid biosynthesis (map00100)
  Metabolic pathways (map01100)
  Biosynthesis of secondary metabolites (map01110)

## Modules
  Cholesterol biosynthesis, FPP => cholesterol (M00101)
  Ergocalciferol biosynthesis, FPP => ergosterol/ergocalciferol (M00102)
  Phytosterol biosynthesis, squalene 2,3-epoxide => campesterol/sitosterol (M00917)

## Functional classification
  KEGG Orthology (KO) > Brite Hierarchies > Protein families: metabolism > Cytochrome P450
  Enzymes > 1. Oxidoreductases > 1.14  Acting on paired donors, with incorporation or reduction of molecular oxygen > 1.14.14  With reduced flavin or flavoprotein as one donor, and incorporation of one atom of oxygen into the other donor > 1.14.14.154  sterol 14alpha-demethylase
  Enzymes > 1. Oxidoreductases > 1.14  Acting on paired donors, with incorporation or reduction of molecular oxygen > 1.14.15  With reduced iron-sulfur protein as one donor, and incorporation of one atom of oxygen into the other donor > 1.14.15.36  sterol 14alpha-demethylase (ferredoxin)
  Cytochrome P450 > Cytochrome P450, animal type > CYP51 family

## Genes in model organisms
  Homo sapiens (human): CYP51A1
  Mus musculus (house mouse): Cyp51
  Saccharomyces cerevisiae (budding yeast): ERG11
  Arabidopsis thaliana (thale cress): CYP51G1
  Rattus norvegicus (rat): Cyp51
  Danio rerio (zebrafish): cyp51a1
  Schizosaccharomyces pombe (fission yeast): erg11
  Oryza sativa japonica (Japanese rice): 107275589, 107275872, 112939725, 4328054, 4329175, 4338097, 4338803, 4350614, 9269876
  Mycobacterium tuberculosis H37Rv: cyp51

## Cross-references
  COG: COG2124
  GO: 0008398

## References
  Stromstedt M et al. The ubiquitously expressed human CYP51 encodes lanosterol 14 alpha-demethylase, a cytochrome P450 whose expression is regulated by oxysterols. Arch Biochem Biophys 329:73-81 (1996) PMID:8619637
  Aoyama Y and Yoshida Y. Different substrate specificities of lanosterol 14a-demethylase (P-45014DM) of Saccharomyces cerevisiae and rat liver for 24-methylene-24,25-dihydrolanosterol and 24,25-dihydrolanosterol. Biochem Biophys Res Commun 178:1064-71 (1991) PMID:1872829
  Kushiro M et al. Obtusifoliol 14alpha-demethylase (CYP51) antisense Arabidopsis shows slow growth and long life. Biochem Biophys Res Commun 285:98-104 (2001) doi:10.1006/bbrc.2001.5122
  Bak S et al. Cloning and expression in Escherichia coli of the obtusifoliol 14 alpha-demethylase of Sorghum bicolor (L.) Moench, a cytochrome P450 orthologous to the sterol 14 alpha-demethylases (CYP51) from fungi and mammals. Plant J 11:191-201 (1997) PMID:9076987
  Jackson CJ et al. A novel sterol 14alpha-demethylase/ferredoxin fusion protein (MCCYP51FX) from Methylococcus capsulatus represents a new class of the cytochrome P450 superfamily. J Biol Chem 277:46959-65 (2002) doi:10.1074/jbc.M203523200
